dequalinium
Type: synthetic organic

Targets:
1. CNGA1 [CNGA1] (channel blocker, antagonist; pIC50 6.7; human; PMID 12508052)
2. CNGA2 [CNGA2] (channel blocker, antagonist; pIC50 5.6; human; PMID 14981138)
3. KCa2.1 [KCNN1] (channel blocker, antagonist; pIC50 6.4; human; PMID 10683185, 10696100)
4. KCa2.2 [Kcnn2] (channel blocker, antagonist; pIC50 6.5-6.8; rat; PMID 10696100, 10915830)
5. KCa2.3 [KCNN3] (channel blocker, antagonist; pIC50 4.5; human; PMID 11369031)